Pathway figure: S-prenylation is involved in the regulation of multiple cellular signal transduction pathways
Paper: Protein lipidation in health and disease: molecular basis, physiological function and pathological implication. Yuan Yuan, et al. Signal Transduct Target Ther. 2024;9(NA). PMC10940682, F8
Possible Homo sapiens genes, matched automatically to the figure's text: RHEB, GRB2, MTOR, MLST8, TIAM1, RIN1, CDC42, TRIM31, MAVS, RHO

Caption: S-prenylation is involved in the regulation of multiple cellular signal transduction pathways. We briefly summarised several well-established signalling pathways of the main small GTPase family. The prenylation and post prenylation of these proteins often occur on the ER. K-Ras and N-Ras can be either farnesylated or geranylgeranylated, while H-Ras can only be farnesylated. N-Ras, H-Ras and K-Ras4a undergo S-palmitoylation before anchoring at the plasma membrane and activating downstream signalling. Other proteins, such as Rho, can switch membrane-bound states through binding to RhoGDI. Overall, protein prenylation mediates downstream signalling by regulating protein trafficking and protein‒protein interactions. ER endoplasmic reticulum, MAM mitochondria-associated endoplasmic reticulum membrane, RE recycling endosome
